Compound: 2-[(L-Alanin-3-ylcarbamoyl)methyl]-3-(2-aminoethylcarbamoyl)-2-hydroxypropanoate
KEGG compound C22074

Properties:
Formula: C11H20N4O7
Exact mass: 320.1332
Mol weight: 320.30

Reactions:
ATP + 2-[(2-Aminoethylcarbamoyl)methyl]-2-hydroxybutanedioate + L-2,3-Diaminopropanoate <=> AMP + Diphosphate + 2-[(L-Alanin-3-ylcarbamoyl)methyl]-3-(2-aminoethylcarbamoyl)-2-hydroxypropanoate (R12311, EC 6.3.2.55)
ATP + 2-[(L-Alanin-3-ylcarbamoyl)methyl]-3-(2-aminoethylcarbamoyl)-2-hydroxypropanoate + 2-Oxoglutarate <=> AMP + Diphosphate + Staphyloferrin B (R12312, EC 6.3.2.56)

Pathways:
Biosynthesis of various siderophores (map00975)
Metabolic pathways (map01100)
Biosynthesis of secondary metabolites (map01110)

Modules:
Staphyloferrin B biosynthesis, L-serine => staphyloferrin B (M00875)

Cross-references:
PubChem: 384585133
